MNXR114230: (R)-ipsdienol:NADP+ oxidoreductase

Reaction: ipsdienone (MNXM145812) + H(+) (MNXM1) + NADPH (MNXM738702) = (4R)-ipsdienol (MNXM30116) + NADP(+) (MNXM5)
Mass and charge balanced.
EC numbers: 1.1.1.386 (ipsdienol dehydrogenase)

The same reaction in each source database:
- KEGG R10919 ((R)-ipsdienol:NADP+ oxidoreductase): (R)-Ipsdienol + NADP+ <=> Ipsdienone + NADPH + H+
- Rhea 45116: (4R)-ipsdienol + NADP(+) = ipsdienone + NADPH + H(+)
- SABIO-RK 14711: NADP+ + (4R)-Ipsdienol = H+ + NADPH + Ipsdienone
